TRNA-queuosine biosynthesis in Staphylococcus aureus (strain Newman)

Class: tRNA modification

Member: S-adenosylmethionine:tRNA ribosyltransferase-isomerase, gene queA (NWMN_1542), UniProt A6QHI2, EC 2.4.99.17
  7-aminomethyl-7-carbaguanosine(34) in tRNA + S-adenosyl-L-methionine = epoxyqueuosine(34) in tRNA + adenine + L-methionine + 2 H(+) [RHEA:32155]
  Location: Cytoplasm
  Function: Transfers and isomerizes the ribose moiety from AdoMet to the 7-aminomethyl group of 7-deazaguanine (preQ1-tRNA) to give epoxyqueuosine (oQ-tRNA).
  Evidence for the pathway: by sequence model
Member: NADPH-dependent 7-cyano-7-deazaguanine reductase, gene queF (NWMN_0697), UniProt A6QF37, EC 1.7.1.13
  7-aminomethyl-7-carbaguanine + 2 NADP(+) = 7-cyano-7-carbaguanine + 2 NADPH + 3 H(+) [RHEA:13409]
  Location: Cytoplasm
  Evidence for the pathway: by sequence model
Member: Queuine tRNA-ribosyltransferase, gene tgt (NWMN_1541), UniProt A6QHI1, EC 2.4.2.29
  7-aminomethyl-7-carbaguanine + guanosine(34) in tRNA = 7-aminomethyl-7-carbaguanosine(34) in tRNA + guanine [RHEA:24104]
  Cofactors: Zn(2+)
  Function: Catalyzes the base-exchange of a guanine (G) residue with the queuine precursor 7-aminomethyl-7-deazaguanine (PreQ1) at position 34 (anticodon wobble position) in tRNAs with GU(N) anticodons (tRNA-Asp, -Asn, -His and -Tyr). Catalysis occurs through a double-displacement mechanism. The nucleophile active site attacks the C1' of nucleotide 34 to detach the guanine base from the RNA, forming a covalent enzyme-RNA intermediate. The proton acceptor active site deprotonates the incoming PreQ1, allowing a nucleophilic attack on the C1' of the ribose to form the product. After dissociation, two additional enzymatic reactions on the tRNA convert PreQ1 to queuine (Q), resulting in the hypermodified nucleoside queuosine (7-(((4,5-cis-dihydroxy-2-cyclopenten-1-yl)amino)methyl)-7-deazaguanosine).
  Evidence for the pathway: by sequence model
